Organism: Mus musculus

Components:
Virma (Protein virilizer homolog, UniProt A2AIV2)
Zc3h13 (Zinc finger CCCH domain-containing protein 13, UniProt E9Q784)
Mettl14 (N(6)-adenosine-methyltransferase non-catalytic subunit METTL14, UniProt Q3UIK4), 1 copy
Mettl3 (N(6)-adenosine-methyltransferase catalytic subunit METTL3, UniProt Q8C3P7), 1 copy
Wtap (Pre-mRNA-splicing regulator WTAP, UniProt Q9ER69)
Cbll1 (E3 ubiquitin-protein ligase Hakai, UniProt Q9JIY2)

EC: 2.1.1.62
Evidence: biological system reconstruction evidence based on orthology evidence used in manual assertion (ECO:0005544)

Complex: WMM N6-adenosine-methyltransferase complex
Complex Portal accession: CPX-1609
Also called: WTAP-METTL3-METTL14 N6-adenosine-methyltransferase complex; WTAP-METTL3-METTL14 methyltransferase complex; WMM methyltransferase complex

An N6-methyltransferase complex that methylates adenosine residues (m6A) at the 5'-[AG]GAC-3' consensus sites of some mRNAs. M6A acts as a key regulator of mRNA stability, methylation is completed upon the release of mRNA into the nucleoplasm and promotes mRNA destabilization and degradation. Regulates various processes such as the circadian clock, differentiation of embryonic, haematopoietic and spermatogonial stem cells as well as T-cells, cortical neurogenesis, response to DNA damage, and primary miRNA processing. Trim28 (Q62318), Hnrnph proteins (P31942/P70333/P70333) and Rbm15/Rbm15b (Q0VBL3/Q6PHZ5) have also been postulated to be members of or are associated with this complex.

Properties: Mettl3 and Mettl14 bind via 2 distinct but adjacent interfaces, the core of the interface is formed by strands beta4-beta5 and helix alpha4 of each MTase domain. Mettl14 acts as the RNA-binding scaffold that recognizes the substrate aiding its binding to Mettl3. mRNA binds Mettl3 via two gates that are adjacent to the Mettl14 binding interface. Mettl3 is the catalytic subunit of the complex, whilst Mettl14 has a degenerate active site and plays a non-catalytic role in maintaining complex integrity and substrate RNA binding. Wtap appears to serve as a regulatory subunit. Virma plays a role in mediating mRNA m6A methylation in the 3-prime UTR and near the stop codo. Virma may serve as a scaffold to hold Wtap/Hakai/Zc3h13 together creating a suitable pocket to accommodate Mettl3/Mettl14 mainly through Wtap.

Gene Ontology: mRNA binding (GO:0003729); mRNA (2'-O-methyladenosine-N6-)-methyltransferase activity (GO:0016422); RNA N6-methyladenosine methyltransferase complex (GO:0036396); nucleus (GO:0005634)